Curated chemical-gene interactions, Comparative Toxicogenomics Database
Organism: Mus musculus

Effects on cell and tissue processes:
- [Metronidazole co-treated with Tetracycline co-treated with the compound] promotes the reaction [[N-(oxo-5,6-dihydrophenanthridin-2-yl)-N,N-dimethylacetamide hydrochloride results in decreased response to bacterium] which results in increased negative regulation of neutrophil extravasation], in Gastric Mucosa (PMID 20634404)
- [Metronidazole co-treated with Tetracycline co-treated with the compound] promotes the reaction [N-(oxo-5,6-dihydrophenanthridin-2-yl)-N,N-dimethylacetamide hydrochloride results in decreased response to bacterium], in Gastric Mucosa (PMID 20634404)
- [Metronidazole co-treated with Tetracycline co-treated with the compound] results in increased response to xenobiotic stimulus, in Stomach (PMID 20634404)
- [[Metronidazole co-treated with Tetracycline co-treated with the compound] results in increased response to xenobiotic stimulus] which results in increased susceptibility to N-(oxo-5,6-dihydrophenanthridin-2-yl)-N,N-dimethylacetamide hydrochloride, in Stomach (PMID 20634404)

Compound: bismuth tripotassium dicitrate (MeSH C002791)
